Possible Homo sapiens genes, matched automatically to the figure's text: KIN, REL, MPI, ELK1, SRF, MAX, MKKS, DAXX, TAB2, TNF, TRADD, FAS, CD14, EGF, JUND, TRAF6, CDC25B

Caption: KEGG graphical of MAPK signaling pathway32. Comparison of gene expression pattern observed in worms without zooid (A) and with 2-zooids stages. The KEGG signaling pathways are used with permission of the authors
Paper: Mining differentially expressed genes during paratomy in the transcriptome of the flatworm Stenostomum leucops. Marcos Trindade da Rosa, et al. Sci Rep. 2024;14(NA). PMC11589783, F5
Pathway figure: KEGG graphical of MAPK signaling pathway32
